A KEGG ortholog group

Pathways:
* RNA degradation (map03018)

Functional classification:
* KEGG Orthology (KO) > Brite Hierarchies > Protein families: genetic information processing > Messenger RNA biogenesis
* Messenger RNA biogenesis > Eukaryotic type > mRNA degradation factors > 3'-5' decay > TRAMP complex

Name of this ortholog: poly(A) RNA polymerase
KEGG ortholog K12596
Symbol: TRF5

Genes in model organisms:
* Saccharomyces cerevisiae (budding yeast): TRF5

References:
* Edwards S et al. Saccharomyces cerevisiae DNA polymerase epsilon and polymerase sigma interact physically and functionally, suggesting a role for polymerase epsilon in sister chromatid cohesion. Mol Cell Biol 23:2733-48 (2003) PMID:12665575
